Organism: Schizosaccharomyces pombe 972h-
Assembly: Heterotrimer

Components:
1. pcf2 (Chromatin assembly factor 1 subunit B, UniProt O13985), 1 copy
2. pcf1 (Chromatin assembly factor 1 subunit A, UniProt Q1MTN9), 1 copy
3. pcf3 (Histone-binding protein pcf3, UniProt Q9Y825), 1 copy

Evidence: physical interaction evidence used in manual assertion (ECO:0000353)
References: PMID 38376141, PMID 18761674, PMID 25313826

Complex: Chromatin assembly factor 1 complex
Complex Portal accession: CPX-25743

Catalyzes de novo assembly of nucleosomes onto newly synthesized DNA, involved in chromatin assembly following both DNA replication and some forms of DNA repair. Binds modified histones H3 and H4 and deposits them as a tetramer, preferentially onto replicating DNA, in a step coupled to the replication process. This is followed by deposition of a pair of dimers of histones H2A and H2B mediated by other factor(s) in a process not necessarily coupled to DNA replication. The histone core of nucleosomes consists of two copies of each of histones H2A, H2B, H3 and H4. CAF-1 nucleosome deposition is thought to be involved in heterochromatic silencing.

Gene Ontology: DNA repair-dependent chromatin remodeling (GO:0140861); CAF-1 complex (GO:0033186); histone binding (GO:0042393); chromatin organization (GO:0006325); DNA replication-dependent chromatin assembly (GO:0006335)